MNXR184119: reaction in the MetaNetX namespace

Reaction: 2-cis-(+)-abscisate + Reduced flavin + O2 = Flavin + (+)-8'-hydroxyabscisate + H2O
Not balanced or not checked.
Compounds:
- 2-cis-(+)-abscisate (MNXM725931; chebi:37569), C15H19O4, charge -1, SMILES CC1=CC(=O)CC(C)(C)[C@@]1(O)/C=C/C(C)=C\C(=O)[O-]
- Reduced flavin (MNXM728242; seedM:cpd21035), C12H11N4O2*, charge 0, SMILES [*]N1C2=CC(C)=C(C)C=C2NC2C(=O)NC(=O)N=C21
- O2 (MNXM735438; chebi:15379), O2, charge 0, SMILES O=O
- Flavin (MNXM729101; seedM:cpd11630), C12H9N4O2*, charge 0, SMILES [*]N1C2=CC(C)=C(C)C=C2N=C2C(=O)NC(=O)N=C21
- (+)-8'-hydroxyabscisate (MNXM733869; chebi:58490), C15H19O5, charge -1, SMILES CC1=CC(=O)C[C@](C)(CO)[C@@]1(O)/C=C/C(C)=C\C(=O)[O-]
- H2O (WATER; mnx:WATER), H2O, charge 0, SMILES [H]O[H]
EC numbers: 1.14.14.eo

The same reaction in each source database:
- ModelSEED rxn41567: O2 + (-)-ABA + Reduced flavin = H2O + H+ + 8'-Hydroxyabscisate + Flavin
